# sn-glycerol-3-phosphate:NADP+ 2-oxidoreductase
KEGG reaction R00844

## Equation
sn-Glycerol 3-phosphate + NADP+ <=> Glycerone phosphate + NADPH + H+

## Compounds
NADPH (C00005, C21H30N7O17P3)
NADP+ (C00006, C21H29N7O17P3)
H+ (C00080, H)
sn-Glycerol 3-phosphate (C00093, C3H9O6P)
Glycerone phosphate (C00111, C3H7O6P)

## Substrate-product pairs
NADPH / NADP+ (RC00001)
sn-Glycerol 3-phosphate / Glycerone phosphate (RC00029)

## Pathways
Glycerophospholipid metabolism (map00564)
Metabolic pathways (map01100)
Biosynthesis of secondary metabolites (map01110)

## Enzymes
glycerol-3-phosphate dehydrogenase [NAD(P)+] (EC 1.1.1.94)

## Orthologs
glycerol-3-phosphate dehydrogenase (NAD(P)+) (gpsA, K00057): E. coli gpsA

## Comment
NAD+ (see R00842)

## Cross-references
RHEA: 11099
